McbR regulon
Corynebacterium kroppenstedtii DSM 44385, RegPrecise 3

Biological process: Methionine biosynthesis
Effector: S-adenosylmethionine; S-adenosylhomocysteine
Regulator family: TetR
Regulator locus tag: ckrop_0099
Regulog: McbR - Corynebacteriaceae
Regulator type: Transcription factor
Regulation mode: repressor
Size: 16 genes in 10 operons
Method: comparative genomics reconstruction; positions are relative to the first gene's start codon

Regulated operons:
Operon CE2728
  Site: TAGACAGATCGGTCTA at -153 (score 5.6)
  CE2728 (ckrop_0159): Predicted permease protein
Operon gltT
  Site: TAGACAGACCAGTCTG at -88 (score 4.4)
  gltT (ckrop_1960): Predicted sodium:dicarboxylate symporter
Operon cysK-cysE
  Site: CAGACCGATCTGTCTG at -152 (score 4.8)
  cysK (ckrop_0419): Cysteine synthase (EC 2.5.1.47)
  cysE (ckrop_0418): Serine acetyltransferase (EC 2.3.1.30)
Operon metQ-metN-metI
  Site: TAGACAGCTTGGTCTA at -186 (score 5.5)
  metQ (ckrop_0331): Methionine ABC transporter substrate-binding protein
  metN (ckrop_0330): Methionine ABC transporter ATP-binding protein
  metI (ckrop_0329): Methionine ABC transporter permease protein
Operon metY-metX
  Sites: CATACCGCTTAGTCTA at -300 (score 4.6); TAGACAGGGCGGTTTG at -244 (score 4.4); TAGACCGAGCGGTACA at -225 (score 4.8)
  metY (ckrop_1568): O-acetylhomoserine sulfhydrylase (EC 2.5.1.49) / O-succinylhomoserine sulfhydrylase (EC 2.5.1.48)
  metX (ckrop_1569): Homoserine O-acetyltransferase (EC 2.3.1.31)
Operon cysJ
  Site: TAGACAGAGTGGTATA at -198 (score 5.1)
  cysJ (ckrop_1688): Ferredoxin--NADP reductase (EC 1.18.1.2)
Operon hom-thrB
  Site: CATACAGCTTTGTCTG at -100 (score 4.5)
  hom (ckrop_1290): Homoserine dehydrogenase (EC 1.1.1.3)
  thrB (ckrop_1289): Homoserine kinase (EC 2.7.1.39)
Operon metK-priA
  Site: TAGACAGCTTGGTCTA at -98 (score 5.5)
  metK (ckrop_0984): S-adenosylmethionine synthetase (EC 2.5.1.6)
  priA (ckrop_0983): Helicase PriA essential for oriC/DnaA-independent DNA replication
Operon metH
  Site: TAGACTAAGCTGTCTA at 20 (score 5.1)
  metH (ckrop_0919): 5-methyltetrahydrofolate-homocysteine methyltransferase (EC 2.1.1.13)
Operon cysZ
  Site: TAGACCGCTCGGTCTA at -61 (score 5.5)
  cysZ (ckrop_1695): Sulfate transporter, CysZ-type
